A KEGG ortholog group

Pathways:
* Two-component system (map02020)
* Bacterial chemotaxis (map02030)

Functional classification:
* KEGG Orthology (KO) > Brite Hierarchies > Protein families: signaling and cellular processes > Bacterial motility proteins
* Bacterial motility proteins > Flagellar system > Chemotaxis proteins > MCPs

This ortholog is methyl-accepting chemotaxis protein IV, peptide sensor receptor.
KEGG ortholog K05877
Symbol: tap

Genes in model organisms:
* Escherichia coli K-12 MG1655: tap

Cross-references:
* COG: COG0840

References:
* Krikos A et al. Sensory transducers of E. coli are composed of discrete structural and functional domains. Cell 33:615-22 (1983) PMID:6305515
